Organism: Homo sapiens
Source: CollecTRI2
Regulator class: transcription cofactor
Content: signed links from curated resources and from text mining of abstracts (ExTRI2); counts in brackets are statements of an increase or a decrease

Activated targets (7):
- CDC6 (cell division cycle 6): GOA; PMID 23629655
- CDK1 (cyclin dependent kinase 1): GOA; PMID 23629655
- E2F1 (E2F transcription factor 1): GOA; PMID 23629655
- HOXA6 (homeobox A6): ExTRI2; PMID 33777226
- MYF5 (myogenic factor 5): ExTRI2; PMID 19264965
- MYOG (myogenin): ExTRI2; PMID 19264965
- PAX7 (paired box 7): ExTRI2; PMID 19264965

Repressed targets (4):
- CCNA2 (cyclin A2): ExTRI2, GOA (1 up, 1 down); PMID 23629655, 19264965
- CDKN1A (cyclin dependent kinase inhibitor 1A): ExTRI2; PMID 18573682
- PLK1 (polo like kinase 1): ExTRI2; PMID 31851331
- RIGI (RNA sensor RIG-I): ExTRI2; PMID 29593341

Targets with no sign in the literature, given a positive sign by the database's default rules (11):
- HOXA9 (homeobox A9): ExTRI2; PMID 33777226
- HOXA10 (homeobox A10): ExTRI2; PMID 22069496
- RUNDC3A (RUN domain containing 3A): ExTRI2; PMID 22069496
- SETD7 (SET domain containing 7, histone lysine methyltransferase): ExTRI2; PMID 33824267, 19264965
- ADGRG2 (adhesion G protein-coupled receptor G2): ExTRI2; PMID 22069496
- AR (androgen receptor): ExTRI2; PMID 33050986
- SULT4A1 (sulfotransferase family 4A member 1): ExTRI2; PMID 22069496
- TLK2 (tousled like kinase 2): ExTRI2; PMID 22069496
- KDM1A (lysine demethylase 1A): ExTRI2; PMID 33824267, 19264965
- KDM6A (lysine demethylase 6A): ExTRI2; PMID 22069496
- VSTM2A (V-set and transmembrane domain containing 2A): ExTRI2; PMID 22069496

Regulator: KMT2E (lysine methyltransferase 2E (inactive))
